Trpa1-Trpv1-Tmem100 complex
Organism: Mus musculus
Source: CORUM 5.0

Subunits:
- Tmem100
- Trpa1
- Trpv1